Proposed biosynthetic pathways of oleanolic acid and ursolic acid and beta-amyrin synthase gene clusters in Chaenomeles speciosa
A telomere-to-telomere reference genome provides genetic insight into the pentacyclic triterpenoid biosynthesis in Chaenomeles speciosa. Shaofang He, et al. Hortic Res. 2023 Oct;10(10):uhad183. PMC10623406, F4

Proposed biosynthetic pathways of oleanolic acid and ursolic acid and beta-amyrin synthase gene clusters in Chaenomeles speciosa. (A) Numbers of genes encoding enzymes of the biosynthetic pathway of oleanolic acid and ursolic acid in eight plants. Those Arabic numerals included in each box above each arrow are member numbers in each gene family encoding the enzyme in Malus domestica, Prunus armeniaca, Prunus persica, Prunus yedoensis, Pyrus betulifolia, Pyrus communis, Rosa chinensis, and C. speciosa. (B) and (C) Distribution of two beta-amyrin synthase gene clusters on C. speciosa chromosome 9.
